mir24-4 (ZFIN:ZDB-MIRNAG-081209-10)
Organism: Danio rerio
Type: Gene Ontology causal activity model

Annotated activities:
- dre-mir-24-4 acts causally upstream of or within blood vessel morphogenesis [PMID 28350988]